Organism: Citrobacter koseri (strain ATCC BAA-895 / CDC 4225-83 / SGSC4696)

Sub-pathway: S-methyl-5-thio-alpha-D-ribose 1-phosphate from S-methyl-5'-thioadenosine (hydrolase route)
Step 1 of 2: 5'-methylthioadenosine/S-adenosylhomocysteine nucleosidase, gene mtnN (CKO_03208), UniProt A8ALC9, EC 3.2.2.9
  S-adenosyl-L-homocysteine + H2O = S-(5-deoxy-D-ribos-5-yl)-L-homocysteine + adenine [RHEA:17805]
  S-methyl-5'-thioadenosine + H2O = 5-(methylsulfanyl)-D-ribose + adenine [RHEA:13617]
  5'-deoxyadenosine + H2O => 5-deoxy-D-ribose + adenine [RHEA:29859]
  Function: Catalyzes the irreversible cleavage of the glycosidic bond in both 5'-methylthioadenosine (MTA) and S-adenosylhomocysteine (SAH/AdoHcy) to adenine and the corresponding thioribose, 5'-methylthioribose and S-ribosylhomocysteine, respectively. Also cleaves 5'-deoxyadenosine, a toxic by-product of radical S-adenosylmethionine (SAM) enzymes, into 5-deoxyribose and adenine. Thus, is required for in vivo function of the radical SAM enzymes biotin synthase and lipoic acid synthase, that are inhibited by 5'-deoxyadenosine accumulation.
  Evidence for the pathway: by sequence model
Step 2 of 2: Methylthioribose kinase, gene mtnK (CKO_03975), UniProt A8ANI4, EC 2.7.1.100
  5-(methylsulfanyl)-D-ribose + ATP = 5-(methylsulfanyl)-alpha-D-ribose 1-phosphate + ADP + H(+) [RHEA:22312]
  Function: Catalyzes the phosphorylation of methylthioribose into methylthioribose-1-phosphate.
  Evidence for the pathway: by sequence model

Sub-pathway: L-methionine from S-methyl-5-thio-alpha-D-ribose 1-phosphate
Step 1 of 6: Methylthioribose-1-phosphate isomerase, gene mtnA (CKO_03974), UniProt A8ANI3, EC 5.3.1.23
  5-(methylsulfanyl)-alpha-D-ribose 1-phosphate = 5-(methylsulfanyl)-D-ribulose 1-phosphate [RHEA:19989]
  Evidence for the pathway: by sequence model
Step 2 of 6: Methylthioribulose-1-phosphate dehydratase, gene mtnB (CKO_03971), UniProt A8ANI0, EC 4.2.1.109
  5-(methylsulfanyl)-D-ribulose 1-phosphate = 5-methylsulfanyl-2,3-dioxopentyl phosphate + H2O [RHEA:15549]
  Cofactors: Zn(2+)
  Function: Catalyzes the dehydration of methylthioribulose-1-phosphate (MTRu-1-P) into 2,3-diketo-5-methylthiopentyl-1-phosphate (DK-MTP-1-P).
  Evidence for the pathway: by sequence model
Step 3 of 6: Enolase-phosphatase E1, gene mtnC (CKO_03972), UniProt A8ANI1, EC 3.1.3.77
  5-methylsulfanyl-2,3-dioxopentyl phosphate + H2O = 1,2-dihydroxy-5-(methylsulfanyl)pent-1-en-3-one + phosphate [RHEA:21700]
  Cofactors: Mg(2+)
  Function: Bifunctional enzyme that catalyzes the enolization of 2,3-diketo-5-methylthiopentyl-1-phosphate (DK-MTP-1-P) into the intermediate 2-hydroxy-3-keto-5-methylthiopentenyl-1-phosphate (HK-MTPenyl-1-P), which is then dephosphorylated to form the acireductone 1,2-dihydroxy-3-keto-5-methylthiopentene (DHK-MTPene).
  Evidence for the pathway: by sequence model
Step 4 of 6: Enolase-phosphatase E1, gene mtnC (CKO_03972), UniProt A8ANI1, EC 3.1.3.77
  5-methylsulfanyl-2,3-dioxopentyl phosphate + H2O = 1,2-dihydroxy-5-(methylsulfanyl)pent-1-en-3-one + phosphate [RHEA:21700]
  Cofactors: Mg(2+)
  Evidence for the pathway: by sequence model
Step 5 of 6: Acireductone dioxygenase, gene mtnD (CKO_03973), UniProt A8ANI2, EC 1.13.11.54, 1.13.11.53
  1,2-dihydroxy-5-(methylsulfanyl)pent-1-en-3-one + O2 = 3-(methylsulfanyl)propanoate + CO + formate + 2 H(+) [RHEA:14161]
  1,2-dihydroxy-5-(methylsulfanyl)pent-1-en-3-one + O2 = 4-methylsulfanyl-2-oxobutanoate + formate + 2 H(+) [RHEA:24504]
  Cofactors: Fe(2+), Ni(2+)
  Evidence for the pathway: by sequence model

Pathway: L-methionine biosynthesis via salvage pathway (amino-acid biosynthesis) in Citrobacter koseri (strain ATCC BAA-895 / CDC 4225-83 / SGSC4696).
